alpha-D-galactose 1-phosphate(2-) (Homo sapiens): relations recorded in Recon X
The pairs below are inferred automatically from reactions and complexes. Any citations are for those, not for the pair itself.

alpha-D-galactose 1-phosphate(2-) is produced from D-galactopyranose [PMID 4371022]; UDP-D-galactose(2-) [PMID 1427861, 12923184]; alpha-D-glucose 1-phosphate(2-) [PMID 12923184].
alpha-D-galactose 1-phosphate(2-) is used to produce UDP-D-galactose(2-) [PMID 1427861, 12923184]; alpha-D-glucose 1-phosphate(2-) [PMID 12923184].
alpha-D-galactose 1-phosphate(2-) reacts with UDP-D-glucose(2-) [PMID 12923184]; UTP(4-) [PMID 1427861].